Pathway: phospholipid metabolism
Organism: Saccharophagus degradans (strain 2-40 / ATCC 43961 / DSM 17024)

Class: Lipid metabolism

Member: Phosphate acyltransferase, gene plsX (Sde_1627), UniProt Q21K90, EC 2.3.1.274
  a fatty acyl-[ACP] + phosphate = an acyl phosphate + holo-[ACP] [RHEA:42292]
  Location: Cytoplasm
  Function: Catalyzes the reversible formation of acyl-phosphate (acyl-PO(4)) from acyl-[acyl-carrier-protein] (acyl-ACP). This enzyme utilizes acyl-ACP as fatty acyl donor, but not acyl-CoA.
  Evidence for the pathway: by sequence model
